a 1-acyl-sn-glycerol + a 1,2-diacyl-sn-glycero-3-phosphocholine = a 1-acyl-sn-glycero-3-phosphocholine + a 1,2-diacyl-sn-glycerol
Rhea reaction RHEA:32859

Left side:
- a 1-acyl-sn-glycerol [1-acyl-sn-glycerol]: CHEBI:64683; formula C4H7O4R, charge 0; SMILES *C(=O)OC[C@@H](O)CO
- a 1,2-diacyl-sn-glycero-3-phosphocholine [1,2-diacyl-sn-glycero-3-phosphocholine]: CHEBI:57643; formula C10H18NO8PR2, charge 0; SMILES [1*]C(=O)OC[C@H](COP(=O)([O-])OCC[N+](C)(C)C)OC([2*])=O
Right side:
- a 1-acyl-sn-glycero-3-phosphocholine [1-O-acyl-sn-glycero-3-phosphocholine]: CHEBI:58168; formula C9H19NO7PR, charge 0; SMILES [1*]C(=O)OC[C@@H](O)COP(=O)([O-])OCC[N+](C)(C)C
- a 1,2-diacyl-sn-glycerol [1,2-diacyl-sn-glycerol]: CHEBI:17815; formula C5H6O5R2, charge 0; SMILES [1*]C(=O)OC[C@H](CO)OC([2*])=O
Reaction SMILES (left to right): *C(=O)OC[C@@H](O)CO.[1*]C(=O)OC[C@]([H])(COP(=O)([O-])OCC[N+](C)(C)C)OC([2*])=O>>[1*]C(=O)OC[C@@H](O)COP(=O)([O-])OCC[N+](C)(C)C.[1*]C(=O)OC[C@H](CO)OC([2*])=O
Status: approved, chemically balanced.

Enzymes curated in Swiss-Prot (1 proteins, 1 organisms):
- Saccharomyces cerevisiae (strain ATCC 204508 / S288c) (Baker's yeast): LRO1, Phospholipid:diacylglycerol acyltransferase (P40345; physiological direction left-to-right; experimental; PMID:18037386)

Literature: PMID:18037386
